RHEA:77351: N(omega),N(omega)-dimethyl-L-arginine + 2-oxobutanoate = 5-(3,3-dimethylguanidino)-2-oxopentanoate + (2S)-2-aminobutanoate

Left side:
- N(omega),N(omega)-dimethyl-L-arginine [Nω,Nω-dimethyl-L-argininium(1+)]: CHEBI:58326; formula C8H19N4O2, charge 1; SMILES CN(C)C(=[NH2+])NCCC[C@H]([NH3+])C(=O)[O-]
- 2-oxobutanoate: CHEBI:16763; formula C4H5O3, charge -1; SMILES CCC(=O)C(=O)[O-]
Right side:
- 5-(3,3-dimethylguanidino)-2-oxopentanoate: CHEBI:197301; formula C8H15N3O3, charge 0; SMILES CN(C)C(=[NH2+])NCCCC(=O)C(=O)[O-]
- (2S)-2-aminobutanoate [L-α-aminobutyrate zwitterion]: CHEBI:74359; formula C4H9NO2, charge 0; SMILES CC[C@H]([NH3+])C(=O)[O-]
Reaction SMILES (left to right): CN(C)C(=[NH2+])NCCC[C@H]([NH3+])C(=O)[O-].CCC(=O)C(=O)[O-]>>CN(C)C(=[NH2+])NCCCC(=O)C(=O)[O-].CC[C@H]([NH3+])C(=O)[O-]
Status: approved, chemically balanced.

Enzymes curated in Swiss-Prot (5 proteins, 5 organisms):
- Rattus norvegicus (Rat): Agxt2, Alanine--glyoxylate aminotransferase 2, mitochondrial (Q64565; experimental; PMID:2123486)
- Bos taurus (Bovine): AGXT2, Alanine--glyoxylate aminotransferase 2, mitochondrial (Q17QF0; by similarity)
- Homo sapiens (Human): AGXT2, Alanine--glyoxylate aminotransferase 2, mitochondrial (Q9BYV1; by similarity)
- Mus musculus (Mouse): Agxt2, Alanine--glyoxylate aminotransferase 2, mitochondrial (Q3UEG6; by similarity)
- Pongo abelii (Sumatran orangutan) (Pongo pygmaeus abelii): AGXT2, Alanine--glyoxylate aminotransferase 2, mitochondrial (Q5RFA3; by similarity)

Literature: PMID:2123486
